Organism: Homo sapiens
Source: CollecTRI2
Regulator class: DNA-binding transcription factor
Content: signed links from curated resources and from text mining of abstracts (ExTRI2); counts in brackets are statements of an increase or a decrease

Activated targets (4):
- CCND1 (cyclin D1): ExTRI2 (2 up, 1 down); PMID 19086036, 21440549
- MITF (melanocyte inducing transcription factor): ExTRI2; PMID 21873430
- MYCN (MYCN proto-oncogene, bHLH transcription factor): ExTRI2; PMID 15028671, 15258910
- USF1 (upstream transcription factor 1): ExTRI2; PMID 21873430

Repressed targets (9):
- BCL2L11 (BCL2 like 11): ExTRI2 (0 up, 2 down); PMID 36755068, 31978211
- CCND2 (cyclin D2): ExTRI2, NTNU Curated (1 up, 2 down); PMID 16103876, 17419941
- EGR1 (early growth response 1): ExTRI2 (0 up, 2 down); PMID 23535568
- ERG (ETS transcription factor ERG): NTNU Curated (0 up, 2 down); PMID 1730736, 21299653
- MLH1 (mutL homolog 1): ExTRI2; PMID 17275176
- MSH2 (mutS homolog 2): ExTRI2; PMID 17275176
- MYC (MYC proto-oncogene, bHLH transcription factor): ExTRI2 (1 up, 2 down); PMID 34572909, 15028671, 33419981, 9308234, 14749372, 17419941, 28230739, 12970171
- NFKBIA (NFKB inhibitor alpha): ExTRI2; PMID 33419981
- TP53 (tumor protein p53): ExTRI2 (1 up, 1 down); PMID 19086036

Targets with no sign in the literature, given a positive sign by the database's default rules (7):
- ACTB (actin beta): ExTRI2; PMID 9000049
- ARSI (arylsulfatase family member I): ExTRI2; PMID 35487149
- CDK4 (cyclin dependent kinase 4): ExTRI2; PMID 12970171
- INTU (inturned planar cell polarity protein): ExTRI2; PMID 4921122
- ODC1 (ornithine decarboxylase 1): ExTRI2; PMID 14749372
- PHB1 (prohibitin 1): ExTRI2; PMID 27981602
- RSPH1 (radial spoke head component 1): NTNU Curated; PMID 12614847

Regulator: MNT (MAX network transcriptional repressor)
